Possible Homo sapiens genes, matched automatically to the figure's text: PPL, PRF1, RPL27, ENO2, ENO3, ENO1, ENO4, SMN1

Caption: The elevated gene expression is marked with a pink arrow, whereas the gene with decreased expression is labeled with a purple arrow. Solid lines represent direct or indirect connections. Not all details of pathway are shown in this diagram in order to simplify the model; more details are in the text. SS starch synthesis, PPDK pyruvate phosphate dikinase, ENO cytosolic enolase, FRK fructokinase, PGLS 6-phosphogluconolactonase, UPR unfolded protein response, ER endoplasmic reticulum, PFP phosphoenolpyruvate, HSPs heat shock proteins, ERDJ3A DnaJ protein.
Paper: Long-read sequencing reveals genomic structural variations that underlie creation of quality protein maize. Changsheng Li, et al. Nat Commun. 2020;11:17. PMC6946643, F5
Pathway figure: Long-read sequencing reveals genomic structural variations that underlie creation of quality protein maize
